SGK1 (Homo sapiens): relations recorded in HumanCyc
These relations were computed from reaction records, so a cited paper may support only one of the underlying steps.

SGK1 catalyses a step that follows the step catalysed by OGA [PMID 11788610].